Pathway figure: STDP in a Bistable Synapse Model Based on CaMKII and Associated Signaling Pathways
Paper: STDP in a Bistable Synapse Model Based on CaMKII and Associated Signaling Pathways. Michael Graupner, et al. PLoS Comput Biol. 2007 Nov;3(11):e221. PMC2098851, Figure 1
Possible Homo sapiens genes, matched automatically to the figure's text: PPP3R1, CAMK1, PPP3CB, PPP3CC, CAMK1G, PPP3CA, CAMK2G, PPP3R2, CAMK2A, CAMK2B, CAMK4, CAMK1D, CAMK2D

Caption: (A–E) Show calcium/calmodulin binding and phosphorylation reactions of a ring of six functionally coupled subunits of the CaMKII holoenzyme. A gray subunit stands for dephosphorylated and a green subunit surrounded by a dotted line for phosphorylated. (A,B) The calcium/calmodulin complex—C, blue circle—can bind to a dephosphorylated (A) or a phosphorylated subunit (B) with dissociation constants K 5 = k −5 / k 5 or K 9 = k −9 / k 9, respectively. Note that the calmodulin binding (A,B) and the autophosphorylation steps (shown in C–E) are assumed to take place independently of the phosphorylation state of other subunits in the ring (here depicted as dephosphorylated, i.e., in gray). Subunits shown in dotted gray can be either dephosphorylated or phosphorylated.(C–E) The three possible intersubunit phosphorylation steps: in all three cases, the catalytic subunit and the substrate subunit are labeled with cat. and sub., respectively. Unlabeled subunits are depicted as dephosphorylated, but the three phosphorylation steps are assumed to proceed independently of their phosphorylation state.(C) Initiation step: calmodulin has to bind to the two interacting subunits, i.e., to the substrate and the catalyst, in order to phosphorylate the substrate subunit at Thr286 (shown in green and surrounded by a dotted line).(D) Calmodulin is bound to the phosphorylated catalyst and the subunit to be phosphorylated.(E) The phosphorylated subunit stays active as catalyst after calmodulin dissociation and phosphorylates the substrate subunit bound with calmodulin. k 6, k 7, and k 8 denote the respective autophosphorylation rates of the three steps described above.(F) Protein signaling cascade governing PP1 activity. Interactions shown with a circle at the end of a line indicate stimulation—whereas lines ending with a bar stand for inhibition of target activity. Calcium/calmodulin—C, blue circle—directly phosphorylates CaMKII (blue line). Furthermore, the dephosphorylation of CaMKII by protein phosphatase 1 (PP1) is indirectly controlled by calcium/calmodulin via a protein signaling cascade (red lines). Calcium/calmodulin-directed phosphorylation of inhibitor 1 via cyclic-AMP and PKA increases CaMKII activity by inhibiting PP1. This CaMKII stimulating pathway is depicted in red dashed lines. On the contrary, activation of calcineurin activates PP1 by dephosphorylating inhibitor 1, which in turn leads to increased CaMKII dephosphorylation. This pathway, shown in red dotted lines, decreases CaMKII activity.
